ELM1 (SGD:S000001531)
Organism: Saccharomyces cerevisiae S288C
Type: Gene Ontology causal activity model

Annotated activities:
- ELM1 acts in mitotic cytokinesis [PMID 10725226]
- ELM1 acts in septin ring assembly [PMID 10725226]
- ELM1 acts in pseudohyphal growth [PMID 9891070]
- ELM1 acts in cellular response to glucose starvation [PMID 15340085]
- ELM1 acts in cell morphogenesis [PMID 9427410]
- ELM1 acts in protein localization to bud neck (input BNI5) [PMID 41196235]
- ELM1 acts in protein localization to septin ring (input HSL7) [PMID 27053666]
- ELM1 acts in budding cell bud growth [PMID 10234786]
- ELM1 has protein kinase activity [PMID 16319894]
- ELM1 has protein serine/threonine kinase activity; input SNF1 [PMID 16201971]
- ELM1 has protein serine/threonine kinase activity [PMID 9180279]
Other statements:
- ELM1 (located in cellular bud neck septin ring) [PMID 27053666]
- ELM1 (located in cellular bud neck) [PMID 14562095]